TPM2: pathway-derived functional interactions
Reactome functional interaction network. Organism: Homo sapiens.

TPM2 is acted on by [catalysis, same complex, shared input] MYH11, MYH3, MYH6, MYH8, MYL1, MYL10, MYL11, MYL12A, MYL12B, MYL2, MYL3, MYL4, MYL5, MYL6, MYL6B, MYL7, MYL9.
TPM2 is functionally linked, without direction, to [same complex] ACTN2, ACTN3, CALD1, DES, DMD, ITGA1, ITGB5, LMOD1, MYBPC1, MYBPC2, MYBPC3, NEB, PXN, SORBS1, SORBS3, TCAP, TLN1, TMOD1, TNNC1, TNNC2, TNNI1, TNNI2, TNNI3, TNNT1, TNNT2, TNNT3, TTN, VCL, VIM.